MNXR148871: lactosylceramide alpha-2,3-sialyltransferase

Reaction: CMP + GM1 = CMP-N-acetylneuraminate + Asialo-GM1
Not balanced or not checked.
EC numbers: 2.4.3.9 (lactosylceramide alpha-2,3-sialyltransferase)

The same reaction in each source database:
- KEGG R06003: CMP-N-acetylneuraminate + Asialo-GM1 <=> CMP + GM1
